Reaction: NADH (MNXM10) + hexacosanoate (MNXM1833) = 5-hexacosenal (MNXM38129) + NAD(+) (MNXM8) + H2O (WATER)
Not balanced or not checked.

The same reaction in each source database:
- ModelSEED: H2O + NAD + 5-hexacosenal = NADH + hexacosanoate

Names: aldehyde dehydrogenase [NAD(P)+]; ALDEHYDE-DEHYDROGENASE-NADORNOP+-RXN.c.metaexp.CPD-7832_CPD-7912_NAD_NADH; ALDH; aldehyde:NAD(P)+ oxidoreductase; aldehyde dehydrogenase [NAD(P)(+)]
EC numbers: 1.2.1.5 (aldehyde dehydrogenase [NAD(P)(+)])
Source identifiers: ModelSEED rxn36519
MetaNetX MNXR181833
